Left side:
- a (1E)-1-aci-nitro-omega-(methylsulfanyl)alkane: POLYMER:18239; formula C4H9NO2S(CH2)n, charge (0)(0)n; polymer of CHEBI:192829
- glutathione [glutathionate(1−)]: CHEBI:57925; formula C10H16N3O6S, charge -1; SMILES [NH3+][C@@H](CCC(=O)N[C@@H](CS)C(=O)NCC(=O)[O-])C(=O)[O-]
Right side:
- an S-[(1E)-1-(hydroxyimino)-omega-(methylsulfanyl)alkyl]-L-glutathione: POLYMER:13138; formula C14H23N4O7S2(CH2)n, charge (-1)(0)n; polymer of CHEBI:136061
- H2O [water]: CHEBI:15377; formula H2O, charge 0; SMILES O
Status: approved, chemically balanced.

Literature: PMID:12970475, PMID:11158532, PMID:26361733

These participants make up RHEA:52000: a (1E)-1-aci-nitro-omega-(methylsulfanyl)alkane + glutathione = an S-[(1E)-1-(hydroxyimino)-omega-(methylsulfanyl)alkyl]-L-glutathione + H2O
Cross-references: MetaCyc RXN-18170; KEGG R11652
Comment: RHEA:52000 part of RHEA:51992
